Pathway figure: Signal transduction downstream of RIP2
Paper: Insights into the molecular basis of the NOD2 signalling pathway. Joseph P. Boyle, et al. Open Biol. 2014 Dec;4(12):140178. PMC4281710, F3
Automatic matches of the figure's words to Homo sapiens gene names (unchecked): NOD2, NR2C2, MAP3K4

Caption: Signal transduction downstream of RIP2. (a) MEKK4 and RIP2 form a complex preventing RIP2 ubiquitination. (b) In the presence of MDP, the MEKK4 : RIP2 complex dissociates and a NOD2 : RIP2 complex is able to form. (c) RIP2 is then ubiquitinated, leading to the recruitment of TAK1. (d) The IKK complex is recruited to RIP2 and IKKγ is ubiquitinated by TAK1. (e) IKKγ is then degraded by the proteasome, relieving inhibition of IKKα/β. (f) IKKα/β phosphorylates IκBα which subsequently releases p65 (g), which then enters the nucleus to enhance transcription of inflammatory cytokines.
